hypothetical protein (PA2762)

Organism: Pseudomonas aeruginosa PAO1
Location: Unknown
Specific function: glycine betaine-transporting ATPase activity

Gene Ontology
Function: glycine betaine-transporting ATPase activity